A mathematical model


Species
- PGD2: symbol species_0; initial 0
- Leukotriene D4: symbol species_1; initial 0
- PGG2: symbol species_2; initial 0
- PGD2 11-ketoreduc: symbol species_3; initial 0; EC 1.1.1.188
- ALOX15B: symbol species_4; initial 0; GeneID 247
- Thromboxane A2: symbol species_5; initial 0
- PTGIS: symbol species_6; initial 0; GeneID 5740
- LTC4S: symbol species_7; initial 0; GeneID 4056
- ALOX5: symbol species_8; initial 0; GeneID 240
- PTGES2: symbol species_9; initial 0; GeneID 80142
- 11-HETE: symbol species_10; initial 0
- PGE2 9-ketoreduc: symbol species_11; initial 0; EC 1.1.1.189
- Prostaglandin I2: symbol species_12; initial 0
- Per-
oxidase: symbol species_13; initial 0; EC 1.11.1.7
- 15-deoxy-PGJ2: symbol species_14; initial 0
- e20bb: symbol species_15; initial 0
- fa2c8: symbol species_16; initial 0
- GP: symbol species_17; initial 0; CHEBI:37739. AKA glycerophospholipids
- 5-HPETE: symbol species_18; initial 0
- PTGS2: symbol species_19; initial 0; GeneID 5743
- Ptgs1: symbol species_20; initial 0; GeneID 5742
- a4ed5: symbol species_21; initial 0
- Leukotriene B4: symbol species_22; initial 0
- PLA2G2A: symbol species_23; initial 0; GeneID 5320
- PNPLA8: symbol species_24; initial 0; GeneID 50640
- Leukotriene E4: symbol species_25; initial 0
- Pla2g6: symbol species_26; initial 0; GeneID 8398
- PNPLA3: symbol species_27; initial 0; hgnc PNPLA3
- Ptgs2: symbol species_28; initial 0; GeneID 5743
- PTGDS: symbol species_29; initial 0; GeneID 5730
- ALOX5: symbol species_30; initial 0; GeneID 240
- 15-deoxy-PGD2: symbol species_31; initial 0
- Arachidonic acid: symbol species_32; initial 0
- 15-HPETE: symbol species_33; initial 0; cas 70981-96-3
- Prostaglandin H2: symbol species_34; initial 0
- ALOX5AP: symbol species_35; initial 0; GeneID 241
- ALOX12: symbol species_36; initial 0; GeneID 239
- Ptgs2: symbol species_37; initial 0; GeneID 5743
- a6526: symbol species_38; initial 0
- PGJ2: symbol species_39; initial 0
- ALOX5AP: symbol species_40; initial 0; GeneID 241
- Pla2g4a: symbol species_41; initial 0; GeneID 5321
- fdefd: symbol species_42; initial 0
- d68c3: symbol species_43; initial 0
- Prostaglandin E2: symbol species_44; initial 0
- 15-HETE: symbol species_45; initial 0; CHEBI:64017
- c98a5: symbol species_46; initial 0
- LTA4H: symbol species_47; initial 0; GeneID 4048
- PLA2G6: symbol species_48; initial 0; GeneID 8398
- GGT1: symbol species_49; initial 0; GeneID 2678
- dehydrogenase: symbol species_50; initial 0; EC 1.1.1.231
- Prostaglandin D2: symbol species_51; initial 0
- cf4f7: symbol species_52; initial 0
- ALOX15: symbol species_53; initial 0; GeneID 246
- 5-HETE: symbol species_54; initial 0; cas 70608-72-9
- Thromboxane A3: symbol species_55; initial 0
- 12-HETE: symbol species_56; initial 0; CHEBI:19138
- Leukotriene A4: symbol species_57; initial 0
- TBXAS1: symbol species_58; initial 0; GeneID 6916
- Pla2g4b: symbol species_59; initial 0; GeneID 100137049
- Pla2g5: symbol species_60; initial 0; GeneID 5322
- Ptgs1: symbol species_61; initial 0; GeneID 5742
- GSH peroxidase: symbol species_62; initial 0; EC 1.11.1.9
- ALOX15: symbol species_63; initial 0; GeneID 246
- Prostaglandin F2a: symbol species_64; initial 0
- d547b: symbol species_65; initial 0
- ALOX5: symbol species_66; initial 0; GeneID 240
- PTGS1: symbol species_67; initial 0; GeneID 5742
- 15-Dehydro-prostaglandin I2: symbol species_68; initial 0. Changed 15-oxo-prostaglandin I2 to 15-Dehydro-prostaglandin I2, since the enzyme listed mentions dehydrogenase, and pubchem mentions 15-Dehydro-prostaglandin I2 is created from Prostaglandin I2.
- Leukotriene C4: symbol species_69; initial 0
- DPEP1: symbol species_70; initial 0; GeneID 1800
- 12-HPETE: symbol species_71; initial 0; cas 71030-35-8
- Thromboxane B2: symbol species_72; initial 0
- PTGES: symbol species_73; initial 0; GeneID 9536

Reactions
1. dc55e: GP => Arachidonic acid
   catalyst: a4ed5
2. a0bc9 (biochemical reaction): Prostaglandin E2 => Prostaglandin F2a
   catalyst: PGE2 9-ketoreduc
3. f161a (biochemical reaction): Arachidonic acid => 15-HPETE
   catalyst: ALOX15B
4. b7f72 (biochemical reaction): Prostaglandin I2 => 15-Dehydro-prostaglandin I2
   catalyst: dehydrogenase
   PMID 6182444
5. eb604 (biochemical reaction): Prostaglandin H2 => Prostaglandin E2
   catalyst: a6526
6. e3006: Arachidonic acid => PGG2
   catalyst: d68c3
7. fad49 (biochemical reaction): 12-HPETE => 12-HETE
   catalyst: GSH peroxidase
8. aa681: PGG2 => Prostaglandin H2
   catalyst: fa2c8
9. d87e2 (catalysis): PGJ2 => 15-deoxy-PGJ2
10. eea5a (biochemical reaction): Arachidonic acid => 12-HPETE
   catalyst: d547b
11. d4473 (catalysis): Arachidonic acid => 11-HETE
12. d3b01: Arachidonic acid => 5-HETE
   catalyst: ALOX5 (species_66)
13. c7772 (biochemical reaction): Arachidonic acid => Prostaglandin H2
   catalyst: c98a5
14. b83cf (biochemical reaction): 5-HPETE => 5-HETE
   catalyst: Per-
oxidase
15. ida29f2daa: Arachidonic acid => e20bb
16. dcbc2 (biochemical reaction): 15-HPETE => 15-HETE
   catalyst: GSH peroxidase
17. a7744 (biochemical reaction): 5-HPETE => Leukotriene A4
   catalyst: fdefd
18. c726c (biochemical reaction): Leukotriene A4 => Leukotriene C4
   catalyst: LTC4S
19. ad839 (biochemical reaction): Thromboxane A2 => Thromboxane B2
20. c4dc9 (biochemical reaction): Leukotriene A4 => Leukotriene B4
   catalyst: LTA4H
21. d5927 (biochemical reaction): e20bb => Arachidonic acid
   AA is transported through the cell membrane
22. bedb3 (biochemical reaction): Prostaglandin D2 => Prostaglandin F2a
   catalyst: PGD2 11-ketoreduc
23. abdbd (biochemical reaction): Leukotriene C4 => Leukotriene D4
   catalyst: GGT1
24. c5d25 (biochemical reaction): Thromboxane A2 => Thromboxane A3
25. d38f6 (catalysis): PGD2 => 15-deoxy-PGD2
26. eeb95 (biochemical reaction): Arachidonic acid => 5-HPETE
   catalyst: cf4f7
27. c2a26 (catalysis): PGD2 => PGJ2
28. b1f09 (biochemical reaction): Prostaglandin H2 => Prostaglandin D2
   catalyst: PTGDS
29. c7d08 (biochemical reaction): Prostaglandin H2 => Thromboxane A2
   catalyst: TBXAS1
30. c5ec5 (biochemical reaction): Prostaglandin H2 => Prostaglandin I2
   catalyst: PTGIS
31. dfe89 (biochemical reaction): Leukotriene D4 => Leukotriene E4
   catalyst: DPEP1
32. b763d (catalysis): Prostaglandin H2 => Prostaglandin F2a
33. d8dcf (catalysis): Prostaglandin H2 => PGD2
34. idf51d0fb9 (biochemical reaction): PNPLA3 => Arachidonic acid

This is WP167 (SBML model, repository egonw/lipidmaps-wp-curation).

Publication: PMID 11729303

Metabolic Process In biochemistry, eicosanoids are signaling molecules made by oxidation of twenty-carbon essential fatty acids, (EFAs). They exert complex control over many bodily systems, mainly in inflammation or immunity, and as messengers in the central nervous system. Source: [[wikipedia:Eicosanoid|Wikipedia]].
This pathway has been updated with information from LIPID MAPS>Eicosanoids [https://lipidmaps.org/resources/pathways/vanted.php]. Metabolites and proteins from this pathway are orange coloured and have an rounded rectangle shape (where an rectangle shape indicates that the node only occures in the LIPIDM APS pathway). Reactions occurring in the LIPID MAPS pathways are coloured orange (where a dashed line indicates that the reaction only occures in the LIPID MAPS pathway).
Proteins on this pathway have targeted assays available via the [https://assays.cancer.gov/available_assays?wp_id=WP167 CPTAC Assay Portal]
[UnknownPositiveInfluenceReaction:dc55e] Reaction should contain only one reactant and one product. [UnknownPositiveInfluenceReaction:aa681] Reaction should contain only one reactant and one product. [UnknownPositiveInfluenceReaction:d3b01] Reaction should contain only one reactant and one product. [UnknownPositiveInfluenceReaction:e3006] Reaction should contain only one reactant and one product. [HeterodimerAssociationReaction:ida29f2daa] Reaction should contain at least 2 reactants. GraphId: ida29f2daa